# PHD1 regulon

Organism: Saccharomyces cerevisiae S288c
Source: YEASTRACT+
Targets: 901 genes: 666 with DNA binding evidence, 281 with expression evidence, 46 with both
Sign: positive means that the factor raises the gene's expression

Chip-on-chip (direct evidence; Borneman 2006, PMID 16449570). Strain S288c. Genes bound (1):
SAK1

ChIP (direct evidence; Borneman 2006, PMID 16449570). Strain S288c. Condition: Low nitrogen (SLAD) medium. Genes bound (1):
YIR020C

ChIP (direct evidence; Tam 2020, PMID 32385261). Strain SK1. Condition: Cells grown until pre-sporulation stage and were shifted to SPO medium+ glucose. Genes bound (1):
IME1

ChIP (direct evidence; Tam 2020, PMID 32385261). Strain SK1. Condition: Cells grown until pre-sporulation stage and were shifted to YPD medium. Genes bound (1):
IME1

ChIP (direct evidence; Tam 2020, PMID 32385261). Strain SK1. Condition: Cells grown until pre-sporulation stage and were shifted to YP medium. Genes bound (1):
IME1

ChIP (direct evidence; Tam 2020, PMID 32385261). Strain SK1. Condition: Exponential cells; nutrient rich conditions. Genes bound (1):
IME1

ChIP (direct evidence; Tam 2020, PMID 32385261). Strain SK1. Condition: Shift from rich medium to pre-sporulation medium (SPO), 0 hours timepoint. Genes bound (1):
IME1

ChIP (direct evidence; Tam 2020, PMID 32385261). Strain SK1. Condition: Shift from rich medium to pre-sporulation medium (SPO), 4 hours timepoint. Genes bound (1):
IME1

Chip-on-chip (direct evidence; Lee 2002, PMID 12399584). Strain S288c. Condition: YPD medium; mid-log phase. Genes bound (184):
FLO9, YBR113W, ICS2, AMN1, IFA38, TOS1, EXO5, ARL1, KAR4, EMC1, YCL046W, AGP1, YCR018C-A, YCR064C, BUD31, HCM1, GIT1, YCR099C, EMA35, HXT15, PRR2, PMT5, STP4, PUS9, YDR010C,
EXG2, GIC2, HXT6, APT2, YDR442W, YHP1, SDH7, API2, PAU10, YEL075C, YEL074W, YEL073C, DLD3, DSF1, HXT13, YEL068C, HPA3, YEF1, UTR2, CYC7, UTR4, YEL008W, MIT1, NOP16, ZRG8,
YER034W, ACA1, FTR1, YFL063W, COS4, AGP3, SRM1, YGR139W, CBF2, PHO81, SOL4, MGA1, RIE1, NOP19, SCW4, OCA5, WSC4, SNF6, RIM4, GPA1, DBP8, YHR213W, YIL177C, YIL175W, YIL174W,
VTH1, IMA3, CSM2, RPI1, RHO3, YIL100W, SGA1, PDR11, YIL012W, TIR3, DOT5, IMA4, YJL220W, HXT9, YJL218W, REE1, IME2, SET4, IME1, RPL43B, RSF2, YJR128W, YJR157W, HXT16, SOR1,
YKL225W, MCH2, PIR1, YKL162C-A, KTI12, HAP4, MTC2, LHS1, YKL063C, MSN4, BLI1, AIM29, SIR1, FLO10, YLL065W, AYT1, YLR046C, MDM30, COS3, YML131W, ATR1, VAN1, ANY1, HXT2, ERG5,
SOK2, SPO20, PEX9, STB4, FMS1, GID8, YMR135W-A, GAT2, PSO2, CIN4, YMR172C-A, YMR194C-A, ICY1, YMR265C, FET4, COS1, DDI2, YNL179C, RPS3, PAU6, HXT11, STI1, YOR029W, PTC5, VAM3,
RGS2, SPP2, PNS1, DDP1, SYC1, LAS17, RCN2, MSC6, DIM1, DIP5, CUP9, MOT1, YPL025C, IRC15, CMR3, YPR064W, ARR3, YPR202W, YPR203W, EFB1, KTD1, MST28, SWH1, YBL109W, YBL108W,
PET9, LSM2, RRN10, TAT1, PRY1, YEL076C, YEL076C-A, SNR190, HXT12

Chip-on-chip (direct evidence; Harbison 2004, PMID 15343339). Strain S288c. Condition: YPD medium; mid-log phase. Genes bound (64):
YAL064W, FLO9, YCR064C, HCM1, GIT1, HXT15, PUS9, YDL034W, EXG2, HXT6, DSF1, HXT13, YEL068C, HPA3, UTR2, CYC7, UTR4, MIT1, ZRG8, YER034W, ACA1, FTR1, LSM5, NOP19, SCW4,
GPA1, YIL175W, YIL174W, VTH1, SGA1, PDR11, YIL012W, DOT5, YIR020C, IMA4, HXT9, SET4, IME1, RSF2, HXT16, SOR1, HAP4, MSN4, FLO10, YML131W, VAN1, ERG5, SOK2, SPO20, PEX9,
STB4, FMS1, GID8, GAT2, PSO2, CIN4, RPS3, RGS2, DIP5, CUP9, CMR3, FLO1, PET9, YBL029W

Chip-on-chip (direct evidence; Harbison 2004, PMID 15343339). Strain S288c. Genes bound (59):
CYC8, RAD16, ICS2, AMN1, TOS1, YSY6, SIT4, YDR010C, SNQ2, GIC2, HXT3, YHP1, PPN1, YEL075C, YEL074W, PAC2, COS4, MGA1, RIM4, ERG11, STE12, PAU14, IMA3, RHO3, VHR1,
REE1, CIS3, TIF2, KTI12, YKL063C, FPT1, PRY2, ATR1, HXT2, ICY1, YMR304C-A, SCW10, FKS3, FET4, PCL1, RIM20, CAF20, GDS1, USV1, YPL025C, RMI1, IRC15, SWI1, YPR202W, YPR203W,
CLN3, TIP1, BAP2, TAT1, PRY1, YEL076C, YEL076C-A, YIL171W, HXT12

Chip-on-chip (direct evidence; Borneman 2006, PMID 16449570). Strain S288c. Condition: Low nitrogen (SLAD) medium. Genes bound (365):
TDA8, YAL064W, CYC8, RAD16, ICS2, AMN1, SMP1, PGI1, MCM7, ARO4, SPO23, PHO89, AGP1, KCC4, HCM1, GIT1, SOR2, MRX19, INH1, DLD1, PAR32, RPL35B, PCL2, HNT1, YDL124W,
RXT3, RPL31A, RPS29B, TSR1, PSA1, KNH1, STP4, SIT4, BSC1, DIA3, GPD1, YDL012C, GRX6, SNQ2, LYS14, CCW22, CTH1, GIR2, CPR1, RPA14, SND1, CCT6, UME6, MSS4, YAP6,
SUR2, GIC2, HXT7, HXT6, ATO3, EFT2, HPT1, APT2, GUK1, NHX1, GNP1, SMT3, SNA2, HLR1, YDR541C, PAU10, DLD3, DSF1, HXT13, HPA3, SIT1, PRB1, GLY1, IES6, ANP1,
PMP2, GTT3, GLC3, YER010C, TIR1, SBH2, GPA2, MIG3, ACA1, SPO73, CAJ1, HIS1, RPL34A, GPP2, THO1, PTP3, MET6, IES5, SWI4, LSM4, COM2, RPS26B, FTR1, LSM5, PET122,
OXA1, YER158C, YRF1-2, YFL064C, YFL063W, COS4, YFL051C, ACT1, GSY1, IGD1, YFR018C, FAB1, RPL2A, RPL29, QCR6, STR3, TOS3, MPT5, RAD54, SUT1, RCK1, TIP20, TOS8, AFT1, RPL24A,
RPL30, MSB2, BUD9, FMP48, ERG25, ASK10, ECL1, RNR4, TIM13, CRH1, HIP1, TDH3, ADE3, TOS2, PET54, KEL2, MGA1, RIE1, NOP19, SCW4, YHL049C, ARN1, YHL026C, SNF6, RIM4,
ERG11, YHR033W, SRB2, NCP1, YHK8, SET5, BAT1, YHR210C, FLO5, IMA3, CSS1, YIL168W, SIM1, POG1, RPI1, RHO3, XBP1, SGA1, RGI2, VHR1, YIL055C, GPP1, SYG1, PDR11, TIR3,
FAA3, FLO11, MRS1, YIR042C, YJL225C, IMA4, HXT9, RPS22A, RPL39, PIR5, HSP150, SNA3, DAS1, YAK1, RPB4, TIF2, NCA3, ASF1, TDH2, MET3, APS2, PTK2, IME1, JHD2, DMO1,
RPS5, RSF2, THI11, HXT16, PAU16, PTK1, KTI12, HAP4, APE1, HSL1, YKL097C, CWP2, PHD1, IXR1, MET14, FPT1, PRY2, YLL066C, AQY2, UBI4, TPO1, IZH3, YLR108C, AHP1, CCW12,
HOG1, TIS11, RKM5, PUT1, CRR1, FRE1, YLR278C, ATG39, MRPL15, TMA10, NMA1, YML133C, HMG1, TEM1, RPS1B, ERG6, PLB1, ADI1, ERG5, SOK2, MOT3, PDS5, RPL15B, NCW1, GID8,
GAT2, NDE1, CLN1, HOR7, ZWF1, PDR16, RHO5, RPS3, MPF1, MEP2, FYV6, KRE33, ACC1, TIM23, FRE4, YOL166C, PAU20, YOL153C, FRE7, YGK3, RPL25, MDH2, TRM13, ZEO1, IRA2,
ARG1, DDR2, RPS15, RPP2A, TOS7, CIN5, DFG16, HMS1, RSB1, YOR062C, RPL3, NRT1, OST3, RKI1, RPS7A, NUP1, KTR1, CRC1, RAS1, RGS2, ORT1, GAC1, ISU2, HER1, WTM1,
MKK1, TPO4, FSH3, YOR292C, RPS10A, CPA1, SPS4, SFG1, COT1, SNC2, PDR10, YOR342C, TYE7, YRF1-7, PAU22, CUP9, ISU1, HHO1, NAN1, KAP120, MOT1, RPS9A, YTA6, PDR12, DIG1,
CAM1, SKS1, RMI1, IRC15, SWI1, SEC8, YPR202W, CLN3, CYC3, CDC19, PMT2, SSA1, EFB1, FLO1, YAR061W, YAR062W, YBL111C, FUI1, PRE7, PET9, YBL029C-A, SCT1, BAP2, UBC4, TEC1,
PRY3, UBX6, YDR246W-A, YGL007C-A, YGL006W-A, YHR212W-A, YIL171W, YIL046W-A, YIR018C-A, LLP1, GIP2, YOL155W-A, YOR032W-A, YOR072W-B, AAP1

ChIP-exo (direct evidence; Rossi 2021, PMID 33692541). Strain BY4741. Condition: YPD medium, 25.C. Genes bound (255):
YAL064W, PHO3, PHO5, TEF2, ICS2, AMN1, THI2, YCR025C, BUD31, GIT1, SOR2, HXT15, PRR2, PSA1, SIT4, GPD1, GAL3, SNQ2, ENA1, IPT1, RAD55, SED1, YAP6, SWM1, GIC2,
TFB1, PDR15, APT2, SSN2, YHP1, PPN1, PKH1, GNP1, SMT3, API2, SNA2, FIT1, STL1, YEL067C, HPA3, SIT1, PRB1, GLY1, IES6, UTR2, ANP1, UTR5, HYP2, GCN4, YEL008W,
MIT1, TIR1, ZRG8, YER034W, ARB1, PHM8, SPO73, PTP3, LSM5, YER158C, AGP3, ZNF1, GAT1, QCR6, PHO4, RCK1, RPL7A, HSF1, PUS2, PYC1, OLE1, BRP1, SNU71, MSB2, CAX4,
KSS1, BUD9, FMP48, ERG25, YGR067C, ART5, TPO2, SMI1, SCW4, YHL041W, RPL8A, WSC4, RIM101, DUR3, GPA1, ERG11, ERC1, HXT1, SPL2, ARO9, SPS100, SKN7, YHR210C, YHR214W, IMA3,
POG1, SGA1, RGI2, VHR1, HXT9, TIF2, GLG2, SPT10, SET4, YJL027C, RSF2, YJR128W, RPS4A, YJR146W, HMS2, HXT16, SOR1, MNN4, PTK1, LOT5, FAS1, YKL097C, CWP2, CWP1, MMO1,
PHD1, PRY2, YKR041W, UTH1, PTR2, FLO10, YLL053C, AQY2, STU2, CCW12, HOG1, TIS11, RKM5, SLS1, RRN5, TOP3, THI7, RSO55, ECM38, EXG1, ACO1, FKS1, DIF1, CAR2, PHO84,
YML122C, RPM2, PLB2, YMR007W, HXT2, SOK2, AAC1, NAT4, MOT3, YMR082C, YMR122C, NCW1, GID8, ICY1, CLN1, YMR265C, RSN1, PRM15, LCB1, YME2, YMR320W, PCL1, MGS1, PPN2, YNL146W,
MFA2, LEU4, RPL9B, IDH1, NCE103, BUD17, CPR8, HXT17, MAN2, HXT11, SHR5, ZEO1, YOL085C, MAM3, CIN5, YOR029W, HMS1, YOR062C, RAS1, RGS2, ATG40, PDR5, PNS1, ENV9, SRL1,
FAA1, YOR342C, TYE7, PUT4, FRE3, DIP5, ATG41, MOT1, HTC1, RGL1, SKS1, RMI1, HAL1, GLN1, VMA13, YPR064W, ROX1, TEF1, ASN1, NCE102, CYC3, SSA1, EFB1, YAT1, YBL044W,
ECM13, FUI1, YBL029C-A, RPL4A, YBR032W, EDS1, BAP2, TAT1, SLM4, ECM33, TEC1, PRY1, PRY3, ICS3, YJL043W, YCR024C-B, LYS20, YDR524C-B, YGR035W-A, YHL015W-A, YHR213W-A, YIR018C-A, YLR406C-A, AMK1, YOR032W-A,
YOR161C-C, YJL077W-B, YHR213W-B, YLR412C-A, YJL077W-A

lacZ - wt vs TF mutant (indirect evidence; van Dyk 2005, PMID 15466424). Strain S288c. Condition: SCD medium. Genes positively regulated (1):
FLO11

Microarray analysis - wt vs TF mutant (indirect evidence; Reimand 2010, PMID 20385592). Strain S288c. Condition: YPD medium; mid-log phase. Genes negatively regulated (1):
ABP140

Northern blot - wt vs TF mutant (indirect evidence; Cardona 2012, PMID 22610976). Strain S288c. Condition: diauxic shift. Genes negatively regulated (1):
SPI1

Northern blot - wt vs TF mutant (indirect evidence; Cardona 2012, PMID 22610976). Strain S288c. Condition: YPD medium; mid-log phase. Genes negatively regulated (1):
SPI1

lacZ - wt vs TF mutant (indirect evidence; Woods 2016, PMID 26448198). Strain S288c. Condition: PHD1 overexpression, medium with 2% galactose and 3% raffinoseinstead of glucose. Genes positively regulated (1):
ERG11

smFISH - WT vs. TF double mutant (indirect evidence; Tam 2020, PMID 32385261). Strain SK1. Condition: Exponential cells; nutrient rich conditions. Genes negatively regulated (1):
IME1

smFISH - WT vs. TF triple mutant (indirect evidence; Tam 2020, PMID 32385261). Strain SK1. Condition: Exponential cells; nutrient rich conditions. Genes negatively regulated (1):
IME1

Microarray analysis - WT vs TF Deletion (indirect evidence; Reimand 2010, PMID 20385592). Strain BY4741; S288C; R1158. Condition: Standard YPD conditions Dataset ewxtracted from The Longhorn Array Database (LAD). Transcription factor gene deletion. Genes positively regulated (179):
VPS15, TEF2, GDT1, TSC10, HMLALPHA1, FUS1, LEU2, YCR013C, MATALPHA1, SOL2, ADH7, UFD2, RPL4B, SED1, HMO1, ZIP1, GIC2, SAM2, SNA2, UTR4, TIR1, CHO1, EDC2, ICP55, GET2,
OXA1, YFL040W, TUB2, SAD1, YFR006W, DUG1, HAP2, VRG4, MF(ALPHA)2, GEP7, SDS23, YGL039W, YGR137W, YGR176W, SCW4, ERV29, ZUO1, DFP4, YLF2, YHL008C, THR1, VMA16, EPT1, NSG1, CHS7,
RPN10, RPS4B, CRG1, UBP7, RRD1, PAN6, AYR1, PRM5, BCY1, LYS1, CIS3, RPE1, SAG1, TDA4, RPS4A, BAT2, SOR1, STE3, YKL177W, PIR1, MTC2, MMO1, PHD1, SWD2, YKR012C,
PRY2, UTH1, NAP1, PTR2, DPS1, THI73, YLR030W, AFB1, YLR041W, NFG1, ICT1, YLR101C, HOG1, YLR302C, MET17, YLR339C, RPP0, ELO3, YLR374C, CCW14, YLR444C, ERG13, PGA3, ATR1, DAT1,
CTK3, TUB1, ERV41, ISF1, SRT1, RIM11, TIF34, YMR155W, ERG2, GAS3, ROY1, DSK2, ADH2, YMR304C-A, SCW10, KRE1, TOS6, PRM1, YIF1, NIS1, YNL057W, POR1, MSG5, LAP2, PPG1,
ARC35, YNR042W, AGA1, GRE2, MDY2, ADH1, DSC2, LDS2, TOS7, TIR4, TIR2, AKR2, RPL3, LPX1, LSC1, MCA1, MCT1, WTM2, WTM1, ENV9, SRL1, YOR248W, PYK2, MEK1, YOR366W,
ERR2, CLN2, YAH1, YPL251W, RBD2, MF(ALPHA)1, SVS1, RPL5, SSU1, HTC1, TIM50, LGE1, DIG1, CAM1, PHO85, CMR3, YPR015C, FUN26, ATS1, SYN8, CYS3, PRM9, HEK2, RPL4A, TIP1,
YGR109W-A, YIL082W-A, LYS21, YIL082W

Microarray analysis - WT vs TF Deletion (indirect evidence; Reimand 2010, PMID 20385592). Strain BY4741; S288C; R1158. Condition: Standard YPD conditions Dataset ewxtracted from The Longhorn Array Database (LAD). Transcription factor gene deletion. Genes negatively regulated (97):
UBX7, SPB1, GID7, BUD3, PTC6, HMRA1, YCR097W-A, RPL35A, RPL41A, RPL35B, AHK1, RPS29B, VPS54, EMC10, SPO71, YDR193W, GTB1, YDR230W, YDR360W, XRS2, MFA1, RPL37B, MNN1, ALD5, RPS26B,
CHD1, STE2, BUD27, LPD1, RPL29, YFR035C, SAP4, AGA2, RPL24A, MPO1, LEU1, TFC4, PHO81, TAF1, PXR1, ARN2, TIM10, RPL27A, NOP10, COX23, RPL42B, RPC10, BAT1, YIL141W, AIR1,
RCI37, BAR1, BFA1, YJR084W, URA1, OXP1, STE6, OAC1, YKL118W, YKL115C, MEH1, KAE1, PRP16, FCF2, RPL37A, YLR279W, RPS30A, GAS2, DIC1, YLR349W, URA4, ATP18, SPC2, IOC4, RPS10B,
RPL42A, YNL146W, SRV2, NOP15, TOM7, NOP8, RIB4, MDH2, RPS30B, RPB10, YOR225W, ISU2, GDH1, FIT2, FIT3, PCL8, APL5, ATG29, VPS30, VTC3, TAF3, DPM1

Systematic name: YKL043W
Product: Phd1p
